# Selegiline Drug Metabolism Action Pathway (PW145133)

Organism: Homo sapiens
Category: Drug Action

## Compounds and other labels in the diagram
Selegiline